MNXR206016: reaction in the MetaNetX namespace

Reaction: losartan-2-N-beta-D-glucuronide (MNXM127424) [side 1] + chloride (MNXM735978) [side 2] = losartan-2-N-beta-D-glucuronide (MNXM127424) [side 2] + chloride (MNXM735978) [side 1]
Mass and charge balanced. Transport between compartments.

The same reaction in each source database:
- VMH LSTNM7thc: Chloride [cytosol] + Losartan-N2-glucuronide / Losartan-M7 [extracellular] => Chloride [extracellular] + Losartan-N2-glucuronide / Losartan-M7 [cytosol]
